Compound: Terminalin
KEGG compound C10242
Also called: Gallagic acid

Properties
* Formula: C28H10O16
* Exact mass: 601.9969
* Mol weight: 602.37

Classification
* Phytochemical compounds > Others > Tannins and galloyl derivatives > Miscellaneous galloyl derivatives

Cross-references
* CAS: 155144-63-1
* PubChem: 12428
* ChEBI: 9454
* KNApSAcK: C00002939
* J-GLOBAL: J553.471B
